Curated chemical-gene interactions, Comparative Toxicogenomics Database
Organism: Homo sapiens

Effects on cell and tissue processes:
- the compound results in decreased cell population proliferation (PMID 25455886)

Compound: polytetramethylene glycol (MeSH C047554)
